Curated chemical-gene interactions, Comparative Toxicogenomics Database
Organism: Stomoxys calcitrans

Effects on cell and tissue processes:
- the compound results in increased response to odorant, in Arthropod Antennae (PMID 23564737)

Compound: gamma-terpinene (MeSH C018669)
